EC 3.4.23.41: yapsin 1 (BRENDA)
Reaction: hydrolyses various precursor proteins with Arg or Lys in P1, and commonly Arg or Lys also in P2. The P3 amino acid is usually non-polar, but otherwise additional basic amino acids are favourable in both non-prime and prime positions
Class: Hydrolases > Acting on peptide bonds (peptidases) > Aspartic endopeptidases
Synonyms: More, yeast aspartic protease, Yap3 gene product, aspartic protease yapsin I, yeast aspartic protease 3, YPS1, aspartic proteinase 3, Kex2, opsA, YPS7

Protein:
- Saccharomyces cerevisiae, [Candida] glabrata, Komagataella pastoris, Komagataella pastoris GS115, Trichoderma asperellum, Saccharomyces cerevisiae BY4741 [Olsen 1998, Kang 1998, Ledgerwood 1996, Cawley 1998, Cawley 1996, Cool 1996, Cawley 1995, Cawley 1993, Olsen 2000, Bourbonnais 2000, Cawley 2004, Miyazaki 2011, Cawley 2011, Bairwa 2014, Guan 2012, Yang 2013, Grbavac 2017, Rapala-Kozik 2018]
- gene yps1; Saccharomyces cerevisiae [Krysan 2005]
- A0A1S7BH59; [Candida] glabrata, [Candida] glabrata CBS138 [Cortes-Acosta 2017]
- opsA (Q8NKB5); Aspergillus oryzae [Mizutani 2009]
- Q3L7F4, Q5QT58; Ogataea angusta [Sohn 2012]
- YPS1 (P32329); Saccharomyces cerevisiae, Saccharomyces cerevisiae ATCC 204508 [Cawley 2003, Dube 2015]
- YPS1 (Q5J879); Komagataella pastoris, Komagataella pastoris GS115 [Wu 2013]

Reaction and mechanism:
- hydrolyses various precursor proteins with Arg or Lys in P1, and commonly Arg or Lys also in P2. The P3 amino acid is usually non-polar, but otherwise additional basic amino acids are favourable in both non-prime and prime positions (cleavage is enhanced in substrates having additional basic residues flanking the P1 site); Saccharomyces cerevisiae [Olsen 1998]
- hydrolyses various precursor proteins with Arg or Lys in P1, and commonly Arg or Lys also in P2. The P3 amino acid is usually non-polar, but otherwise additional basic amino acids are favourable in both non-prime and prime positions (cleaves at mono-, di-, and multi-basic cleavage sites); Saccharomyces cerevisiae [Ledgerwood 1996, Cawley 1996]

Natural substrates and products:
- not known; Saccharomyces cerevisiae [Cawley 1996]
- the enzyme is involved in proteolysis of the secretory pathway, regulatory parameters, overview; Saccharomyces cerevisiae [Cawley 2004]
- the enzyme is required for cell wall integrity protecting the cells from lysis during environmental stress and morphogenesis, overview; Saccharomyces cerevisiae [Krysan 2005]
- the enzyme splits peptide bonds specifically after two basic amino acids, often preceded by two charged amino acids; Saccharomyces cerevisiae, Saccharomyces cerevisiae BY4741 [Grbavac 2017]
- pre-elafin + H2O -> elafin + ? (cleavage occurs C-terminal to a subset of single Lys residues); Saccharomyces cerevisiae [Bourbonnais 2000]
- pro-alpha-mating factor + H2O -> alpha-mating factor + pro-sequence of alpha-mating factor (processing); Saccharomyces cerevisiae [Cawley 2004]

Substrates and products:
- the enzyme shows a preference for substrates with basic residues downstream as well as upstream of the scissile bond; Saccharomyces cerevisiae [Cawley 2004]
- albumin -> ?; Saccharomyces cerevisiae [Ledgerwood 1996]
- amidorphin -> Met-enkephalin-Lys-Lys; Saccharomyces cerevisiae [Cawley 1996]
- aminobenzoyl-Arg-Val-Lys-Arg-Gly-Leu-Ala-Tyr(NO2)-Asp-OH + H2O -> ?; Saccharomyces cerevisiae [Cawley 2003]
- anglerfish pro-somatostatin I -> (Lys-) anglerfish somatostatin 14; Saccharomyces cerevisiae [Cawley 1993]
- anglerfish pro-somatostatin II -> anglerfish somatostatin 28; Saccharomyces cerevisiae [Cawley 1993]
- ATCH1-39 + H2O -> ? (good substrate); Saccharomyces cerevisiae [Cawley 2004]
- casein + H2O -> ?; Trichoderma asperellum [Yang 2013]
- Cholecystokinin + H2O -> ?; Saccharomyces cerevisiae [Cawley 1996]
- dynorphin A -> Leu-enkephalin-Arg; Saccharomyces cerevisiae [Cawley 1996]
- dynorphin B -> Leu-enkephalin-Arg-Arg; Saccharomyces cerevisiae [Cawley 1996]
- human adrenocorticotropic hormone 1-39 -> human adrenocorticotropic hormone 1-15 + corticotropin-like intermediate lobe peptide 16-39; Saccharomyces cerevisiae [Cawley 1996, Cawley 1995]
- human parathyroid hormone + H2O -> ? (product: proteolysis generates three fragments, one cleavage occurs at dibasic site R25/K26); Ogataea angusta [Sohn 2012]
- human parathyroid hormone + H2O -> ? (product: proteolysis generates two fragments, cleavage occurs at dibasic site R25/K26); Ogataea angusta [Sohn 2012]
- human parathyroid hormone -> ?; Saccharomyces cerevisiae [Olsen 1998]
- pro-alpha-mating factor -> ?; Saccharomyces cerevisiae [Olsen 1998, Ledgerwood 1996]
- pro-kexin + H2O -> kexin + ?; Saccharomyces cerevisiae [Cawley 2004]
- pro-somatostatin II + H2O -> somatostatin-28 + pro-sequence of somatostatin-28 (processing, cleavage after a single Arg residue); Saccharomyces cerevisiae [Cawley 2004]
- Proglucagon + H2O -> Glucagon + ? (product: in vitro processing reaction); Saccharomyces cerevisiae [Cawley 2011]
- proinsulin -> ?; Saccharomyces cerevisiae [Cawley 1996]
- proopiomelanocortin -> adrenocorticotropic hormone 1-39 + adrenocorticotropic hormone 1-14; Saccharomyces cerevisiae [Cool 1996]
- protein Scw4 + H2O -> ? (the enzyme cleaves behind the sequence Lys27-Asp28-Lys29-Arg30 of protein Scw4); Saccharomyces cerevisiae, Saccharomyces cerevisiae BY4741 [Grbavac 2017]
- synthetic cholecystokinin -> ?; Saccharomyces cerevisiae [Olsen 1998, Cawley 1996]
- synthetic proalbumin -> RGVFRR + DEAKSEVAW; Saccharomyces cerevisiae [Olsen 1998]
- synthetic proalbumin -> RGVFRR + DEAKSEVAW (substrate is representing the propeptide cleavage site RGVFRRDAHKSEVAW); Saccharomyces cerevisiae [Ledgerwood 1996]

Metals and ions:
- Mg2+ (5 mM, 125% of initial activity); Trichoderma asperellum [Yang 2013]
- Mn2+ (5 mM, 130% of initial activity); Trichoderma asperellum [Yang 2013]

Inhibitors (-):
- Y1, a potent, competitive inhibitor that should serve as a powerful chemical tool for the study of the increasing number of yapsin-like enzymes; Saccharomyces cerevisiae [Cawley 2003]
- Ba2+ (5 mM, 85% residual activity); Trichoderma asperellum [Yang 2013]
- Na+ (5 mM, 80% residual activity); Trichoderma asperellum [Yang 2013]
- pepstatin A; Saccharomyces cerevisiae [Kang 1998, Ledgerwood 1996, Cawley 1996, Cawley 1995, Cawley 1993]
- pepstatin A (competitive); Saccharomyces cerevisiae [Cawley 2004]
- RVSMIKNR (peptidomimetic inhibitor); Saccharomyces cerevisiae [Cawley 2004]

Ki:
- 0.0001 mM for RVSMIKNR (below); Saccharomyces cerevisiae [Cawley 2004]
- 0.0004 mM for pepstatin A; Saccharomyces cerevisiae [Cawley 2004]

KM:
- 0.0177 mM for human adrenocorticotropic hormone 1-39; Saccharomyces cerevisiae [Cawley 1996]
- 0.0185 mM for Proinsulin; Saccharomyces cerevisiae [Cawley 1996]
- 0.044 mM for amidorphin; Saccharomyces cerevisiae [Cawley 1996]
- 0.079 mM for dynorphin B; Saccharomyces cerevisiae [Cawley 1996]
- 0.1153 mM for Cholecystokinin; Saccharomyces cerevisiae [Cawley 1996]
- 0.1361 mM for dynorphin A; Saccharomyces cerevisiae [Cawley 1996]

Function:
- malfunction (an enzyme-deficient mutant displays deregulated pH homeostasis); [Candida] glabrata [Rapala-Kozik 2018]
- metabolism (replacement of the N-entrance loop of yapsin Yps1 generates a single chain endopeptidase that undergoes at pH 6.0 partial or at pH 3.0 complete pro-peptide removal. At both pH, the shedding activity of the chimeric endopeptidase, where the N-entrance loop is replaced by the pentapeptide GSVMD found in Yps3, toward Gas1 and itself is strongly and drastically increased, respectively. A direct correlation between endoproteolytic cleavage of this loop in native Yps1 and its shedding is observed. The Yps1-dependent shedding of model glycosylphosphatidylinositol proteins Gas1 and Yps1 is also stimulated by the absence of the O-mannosyltransferases, Pmt4 and Pmt2 respectively. Under these conditions, some Yps1-independent shedding is also observed); Saccharomyces cerevisiae [Dube 2015]
- physiological function (Yps1 is required for cell growth at elevated temperatures); [Candida] glabrata [Miyazaki 2011]
- physiological function (a Candida glabrata mutant lacking all 11 yapsins, possesses an enlarged vacuole and displays phenotypes similar to deficiency in vacuolar membrane ATPase with elevated metal ion susceptibility in an alkaline pH medium and diminished in vacuolar membrane ATPase activity. the mutant shows elevated polyphosphate levels and diminished cellular carboxypeptidase Y activity. A gross perturbation of cellular homoeostasis in the mutant lacking all yapsins, even in the absence of external stressors, is characterized by reduced levels of ATP and stress metabolites, elevated reactive oxygen species levels, cell surface abnormalities, and a constitutively activated protein kinase C signalling pathway. Isoform Yps1 is involved in the maintenance of ion homoeostasis under normal and calcineurin-inhibited conditions); [Candida] glabrata [Bairwa 2014]
- physiological function (complementation analysis of opsA and opsB in kexB mutants: overexpression of opsA or ops B (aspartyl proteases homologous to yeast yapsins YPS1/2) do not suppress the kexB mutation in Aspergillus oryzae or Aspergillus nidulans, although yapsins are multicopy suppressors for the yeast kex2 mutation); Aspergillus oryzae [Mizutani 2009]
- physiological function (deletion of the YPS genes generates only minor influence on the sensitivity to cell wall stress); Ogataea angusta [Sohn 2012]
- physiological function (deletion of the YPS genes generates only minor influence on the sensitivity to cell wall stress. The sole disruption of YPS1 is sufficient in eliminating the aberrant proteolytic cleavage of recombinant proteins secreted by Hansenula polymorpha); Ogataea angusta [Sohn 2012]
- physiological function (disruption of yapsin YPS7 gene confers the mutant cell increased resistance to cell wall perturbing reagents congo red, calcofluor white and sodium dodecyl sulfate. Mutant shows lower content of chitin and increased amounts of beta-1,3-glucan. Disruption of YPS7 gene causes a reduction of the chitin content in lateral cell wall. The inner layer of mutant cell wall, mainly composed of chitin and beta-1, 3-glucan, is much thicker than that in parental strain GS115. The mutant also exhibits increased osmotic resistance compared with the parental strain); Komagataella pastoris [Guan 2012]
- physiological function (the enzyme is a potential virulence factor and involved in maturation of proteins and cell wall function); [Candida] glabrata [Cortes-Acosta 2017]
- physiological function (the enzyme is required for cell wall maintenance, remodeling and cell-cell interactions. The enzyme is essential for survival in an acidic environment); [Candida] glabrata [Rapala-Kozik 2018]

Expression:
- up-regulated (YPS1 expression is significantly induced only by a subset of stressor agents, such as sodium dodecyl sulfate and tunicamycin); Ogataea angusta [Sohn 2012]
- up-regulated (heat-induced expression of YPS1 is regulated predominantly by the calcineurin-Crz1 pathway and partially by the Slt2 MAPK pathway. Loss of transcriptional induction in a calcineurin mutant is only observed for gene YPS1); [Candida] glabrata [Miyazaki 2011]

Localisation:
- cell wall (localizes on the cell wall via glycosylphosphatidylinositol anchor); Ogataea angusta [Sohn 2012]
- cytoplasmic membrane; Saccharomyces cerevisiae [Kang 1998, Cawley 1995]
- cytoplasmic membrane (facing into the periplasmic space); Saccharomyces cerevisiae [Olsen 1998]
- extracellular (the enzyme is secreted); Saccharomyces cerevisiae [Krysan 2005]
- secretory granule; Saccharomyces cerevisiae [Cool 1996]

Post-translational modification:
- glycoprotein; Ogataea angusta [Sohn 2012]
- glycoprotein (N-linked glycosylation); Saccharomyces cerevisiae [Cawley 2004]
- proteolytic modification (proyapsin 1 processing by autocatalysis, autocatalytic cleavage in a loop structure resulting in two subunits, in vitro activation of the zymogen at pH 4.0); Saccharomyces cerevisiae [Cawley 2004]
- proteolytic modification (sequence contains a N-terminal signal peptide); Ogataea angusta [Sohn 2012]
- proteolytic modification (the 87000 Da pro-yapsin 1 is autocatalytically processed into two subunits, alpha, 18000 Da, and beta, 74000 Da, by cleavage at a loop region); Saccharomyces cerevisiae [Olsen 2000]
- side-chain modification (glycosylated); Saccharomyces cerevisiae [Cawley 1993]

Variants:
- C-terinally truncated, regulation by C-terminus; Saccharomyces cerevisiae [Cawley 1998, Cawley 1995]
- construction of yps1 null mutants, cell wall defective phenotype, overexpression results in suppression of caspofungin hypersensitivity, phenotype, detailed overview, complementation by yps1 homologous genes from Candida albicans and Candida glabra; Saccharomyces cerevisiae [Krysan 2005]
- heterologous expression of YPS1 completely restores all of the growth defects of the Saccharomyces cerevisiae yps1-deletion strains; Ogataea angusta [Sohn 2012]
- heterologous expression of YPS7 exhibits a limited complementation effect on the Saccharomyces cerevisiae yps7-deletion strain; Ogataea angusta [Sohn 2012]
- D101E/DELTA37 (inactive mutant enzyme, no processing of the 87000 Da Pro-yapsin); Saccharomyces cerevisiae [Olsen 2000]

Subunits:
- alpha,beta, 1 * 66000-97000 + 1 * 31000, SDS-PAGE; Saccharomyces cerevisiae [Cawley 1998]
- three-dimensional structure determination and analysis; Saccharomyces cerevisiae [Cawley 2004]
- x * 42000, SDS-PAGE, x * 42300, calculated; Trichoderma asperellum [Yang 2013]
- x * 60000, non-glycosylated enzyme, 70000-150000, glycosylated enzyme; Saccharomyces cerevisiae [Cawley 2004]
- x * 60000-65000; Saccharomyces cerevisiae [Cawley 1995]
- dimer (1 * 65000-850000, beta-subunit, + 1 * 25000, alpha-subunit. SDS-PAGE, highly glycosylated protein. x * 55000, calculated for mature protein); Ogataea angusta [Sohn 2012]
- monomer (1 * 150000-200000, SDS-PAGE, highly glycosylated protein. 1 * 57000, calculated for mature protein); Ogataea angusta [Sohn 2012]

Molecular weight:
- 110000 Da (gel filtration); Saccharomyces cerevisiae [Cawley 1995]
- 150000-180000 Da (gel filtration); Saccharomyces cerevisiae [Cawley 1998]
- 150000-200000 Da (PAGE); Ogataea angusta [Sohn 2012]
- 25000 Da (1 * 65000-850000, beta-subunit, + 1 * 25000, alpha-subunit. SDS-PAGE, highly glycosylated protein. x * 55000, calculated for mature protein); Ogataea angusta [Sohn 2012]
- 31000 Da (alpha,beta, 1 * 66000-97000 + 1 * 31000, SDS-PAGE); Saccharomyces cerevisiae [Cawley 1998]
- 42000 Da (x * 42000, SDS-PAGE, x * 42300, calculated); Trichoderma asperellum [Yang 2013]
- 42300 Da (x * 42000, SDS-PAGE, x * 42300, calculated); Trichoderma asperellum [Yang 2013]
- 55000 Da (1 * 65000-850000, beta-subunit, + 1 * 25000, alpha-subunit. SDS-PAGE, highly glycosylated protein. x * 55000, calculated for mature protein); Ogataea angusta [Sohn 2012]
- 57000 Da (1 * 150000-200000, SDS-PAGE, highly glycosylated protein. 1 * 57000, calculated for mature protein); Ogataea angusta [Sohn 2012]
- 60000 Da (x * 60000, non-glycosylated enzyme, 70000-150000, glycosylated enzyme); Saccharomyces cerevisiae [Cawley 2004]
- 65000-100000 Da (PAGE); Ogataea angusta [Sohn 2012]

pH optimum:
- 4; Trichoderma asperellum [Yang 2013]
- 4-4.5; Saccharomyces cerevisiae [Olsen 1998]
- 4-5.5; Saccharomyces cerevisiae [Cawley 2004]
- 5.5; Saccharomyces cerevisiae [Ledgerwood 1996]

pH range:
- 3-6 (40°C); Trichoderma asperellum [Yang 2013]

Temperature optimum:
- 37 °C (assay at); Saccharomyces cerevisiae [Cawley 2004]
- 40 °C; Trichoderma asperellum [Yang 2013]

Temperature range:
- 60 °C (30% of maximum activity); Trichoderma asperellum [Yang 2013]

pI:
- 4.5; Saccharomyces cerevisiae [Cawley 2004]

Thermal stability:
- 37 °C (no loss of activity after 1 h); Saccharomyces cerevisiae [Cawley 1995]
- 50 °C (80% loss of activity after 1 h); Saccharomyces cerevisiae [Cawley 1995]

Cloning:
- expressed in Escherichia coli as a His-tagged fusion protein; Aspergillus oryzae [Mizutani 2009]
- expression in PC12 cells; Saccharomyces cerevisiae [Cool 1996]
- expression in Pichia pastoris; Trichoderma asperellum [Yang 2013]
- expression of C-terminally truncated proyapsin I in baculovirus/Sf9 cells; Saccharomyces cerevisiae [Cawley 1998]
- expression of C-terminally truncated yapsin I in yeast; Saccharomyces cerevisiae [Cawley 1998, Cawley 1995]
- gene yps1, DNA and amino acid sequence determination and analysis, expression of recombinant enzyme lacking the GPI-anchor in yeast cells; Saccharomyces cerevisiae [Cawley 2004]
- gene YPS1, expression of wild-type and mutant enzymes in yeast strains; Saccharomyces cerevisiae [Krysan 2005]
- overexpression in yeast; Saccharomyces cerevisiae [Olsen 1998, Ledgerwood 1996]

Purification:
- recombinant enzyme lacking the GPI-anchor from yeast, purification using inhibitor RVSMIKNR affinity chromatography; Saccharomyces cerevisiae [Cawley 2004]
- recombinant truncated enzyme; Ogataea angusta [Sohn 2012]
- truncated proyapsin I expressed in baculovirus/Sf9 cells; Saccharomyces cerevisiae [Cawley 1998]
- truncated yapsin I expressed in yeast; Saccharomyces cerevisiae [Cawley 1998]
- using Ni-NTA chromatography; Aspergillus oryzae [Mizutani 2009]

Application:
- medicine (yapsin 1 displays specific immunoreactivity in the alpha-cells of human pancreatic islets); Saccharomyces cerevisiae [Cawley 2011]
- synthesis (single disruption of either PEP4 gene or yapsin family member YPS1 gene leads to reduced degradation of recombinant human serum albumin and human parathyroid hormone upon expression in Pichia pastoris. In a PEP4YPS1 double disruptant, more than 80% of the human serum albumin and human parathyroid hormone secreted by the remains intact, after 72 h of incubation, in comparison to only 30% with the wild-type strain); Komagataella pastoris [Wu 2013]

Names used:
- formerly termed yapsin 3, yeast aspartyl protease 3, or Yap3p, the enzyme belongs to the A1 peptidase family; Saccharomyces cerevisiae [Cawley 2004]
- aspartic proteinase 3; Saccharomyces cerevisiae [Dube 2015]
- Kex2; Saccharomyces cerevisiae [Grbavac 2017]
- opsA; Aspergillus oryzae [Mizutani 2009]
- YPS1; Saccharomyces cerevisiae, [Candida] glabrata, Ogataea angusta, Komagataella pastoris [Bourbonnais 2000, Miyazaki 2011, Sohn 2012, Dube 2015, Wu 2013, Cortes-Acosta 2017, Rapala-Kozik 2018]
- YPS7; Ogataea angusta, Komagataella pastoris [Sohn 2012, Guan 2012]

References:
[Olsen 1998] Olsen, V.; Cawley, N.X.; Loh, Y.P. Yapsin1. Structure, biosynthesis, and specificity (1998), Adv. Exp. Med. Biol., 436, 315-319.
[Kang 1998] Kang, H.A.; Kim, S.J.; Choi, E.S.; Rhee, S.K.; Chung, B.H. Efficient production of intact human parathyroid hormone in a Saccharomyces cerevisiae mutant deficient in yeast aspartic protease 3 (YAP3) (1998), Appl. Microbiol. Biotechnol., 50, 187-192.
[Ledgerwood 1996] Ledgerwood, E.C.; Brennan, S.O.; Cawley, N.X.; Loh, Y.P.; George, P.M. Yeast aspartic protease 3 (Yap3) prefers substrates with basic residues in the P2, P1 and P2 positions (1996), FEBS Lett., 383, 67-71.
[Cawley 1998] Cawley, N.X.; Olsen, V.; Zhang, C.F.; Chen, H.C.; Tan, M.; Loh, Y.P. Activation and processing of non-anchored yapsin 1 (Yap3p) (1998), J. Biol. Chem., 273, 584-591.
[Cawley 1996] Cawley, N.X.; Chen, H.C.; Beinfeld, M.C.; Loh, Y.P. Specificity and kinetic studies on the cleavage of various prohormone mono- and paired-basic residue sites by yeast aspartic protease 3 (1996), J. Biol. Chem., 271, 4168-4176.
[Cool 1996] Cool, D.R.; Louie, C.Y.; Loh, Y.P. Yeast aspartic protease 3 is sorted to secretory granules and activated to process proopiomelanocortin in PC12 cells (1996), Endocrinology, 137, 5441-5446.
[Cawley 1995] Cawley, N.X.; Wong, M.; Pu, L.P.; Tam, W.; Loh, Y.P. Secretion of yeast aspartic protease 3 is regulated by its carboxy-terminal tail: characterization of secreted YAP3p (1995), Biochemistry, 34, 7430-7437.
[Cawley 1993] Cawley, N.X.; Noe, B.D.; Loh, Y.P. Purified yeast aspartic protease 3 cleaves anglerfish pro-somatostatin I and II at di- and monobasic sites to generate somatostatin-14 and -28 (1993), FEBS Lett., 332, 273-276.
[Olsen 2000] Olsen, V.; Loh, Y.P. In vivo processing of nonanchored Yapsin 1 (Yap3p) (2000), Arch. Biochem. Biophys., 375, 315-321.
[Cawley 2003] Cawley, N.X.; Chino, M.; Maldonado, A.; Rodriguez, Y.M.; Loh, Y.P.; Ellman, J.A. Synthesis and characterization of the first potent inhibitor of yapsin 1. Implications for the study of yapsin-like enzymes (2003), J. Biol. Chem., 278, 5523-5530.
[Bourbonnais 2000] Bourbonnais, Y.; Larouche, C.; Tremblay, G.M. Production of full-length human pre-elafin, an elastase specific inhibitor, from yeast requires the absence of a functional yapsin 1 (Yps1p) endoprotease (2000), Protein Expr. Purif., 20, 485-491.
[Krysan 2005] Krysan, D.J.; Ting, E.L.; Abeijon, C.; Kroos, L.; Fuller, R.S. Yapsins are a family of aspartyl proteases required for cell wall integrity in Saccharomyces cerevisiae (2005), Eukaryot. Cell, 4, 1364-1374.
[Cawley 2004] Cawley, N.X.; Loh, Y.P. Yapsin 1 (2004), Handbook of Proteolytic Enzymes (Barrett, J. ; Rawlings, N. D. ; Woessner, J. F. , eds. ), 1, 128-131.
[Mizutani 2009] Mizutani, O.; Furukawa, K.; Ichiyanagi, S.; Matsuda, Y.; Tokuoka, M.; Fujioka, T.; Yamagata, Y.; Gomi, K.; Abe, K. Alternative processing of proproteins in Aspergilli kexB gene disruptants under hyperosmotic conditions (2009), Biosci. Biotechnol. Biochem., 73, 40-46.
[Miyazaki 2011] Miyazaki, T.; Izumikawa, K.; Yamauchi, S.; Inamine, T.; Nagayoshi, Y.; Saijo, T.; Seki, M.; Kakeya, H.; Yamamoto, Y.; Yanagihara, K.; Miyazaki, Y.; Yasuoka, A.; Kohno, S. The glycosylphosphatidylinositol-linked aspartyl protease Yps1 is transcriptionally regulated by the calcineurin-Crz1 and Slt2 MAPK pathways in Candida glabrata (2011), FEMS Yeast Res., 11, 449-456.
[Cawley 2011] Cawley, N.X.; Portela-Gomes, G.; Lou, H.; Loh, Y.P. Yapsin 1 immunoreactivity in {alpha}-cells of human pancreatic islets: implications for the processing of human proglucagon by mammalian aspartic proteases (2011), J. Endocrinol., 210, 181-187.
[Sohn 2012] Sohn, M.J.; Oh, D.B.; Kim, E.J.; Cheon, S.A.; Kwon, O.; Kim, J.Y.; Lee, S.Y.; Kang, H.A. HpYPS1 and HpYPS7 encode functional aspartyl proteases localized at the cell surface in the thermotolerant methylotrophic yeast Hansenula polymorpha (2012), Yeast, 29, 1-16.
[Bairwa 2014] Bairwa, G.; Rasheed, M.; Taigwal, R.; Sahoo, R.; Kaur, R. GPI (glycosylphosphatidylinositol)-linked aspartyl proteases regulate vacuole homoeostasis in Candida glabrata (2014), Biochem. J., 458, 323-334.
[Dube 2015] Dube, A.K.; Belanger, M.; Gagnon-Arsenault, I.; Bourbonnais, Y. N-terminal entrance loop of yeast Yps1 and O-glycosylation of substrates are determinant factors controlling the shedding activity of this GPI-anchored endopeptidase (2015), BMC Microbiol., 15, 50.
[Guan 2012] Guan, B.; Lei, J.; Su, S.; Chen, F.; Duan, Z.; Chen, Y.; Gong, X.; Li, H.; Jin, J. Absence of Yps7p, a putative glycosylphosphatidylinositol-linked aspartyl protease in Pichia pastoris, results in aberrant cell wall composition and increased osmotic stress resistance (2012), FEMS Yeast Res., 12, 969-979.
[Wu 2013] Wu, M.; Shen, Q.; Yang, Y.; Zhang, S.; Qu, W.; Chen, J.; Sun, H.; Chen, S. Disruption of YPS1 and PEP4 genes reduces proteolytic degradation of secreted HSA/PTH in Pichia pastoris GS115 (2013), J. Ind. Microbiol. Biotechnol., 40, 589-599.
[Yang 2013] Yang, X.; Cong, H.; Song, J.; Zhang, J. Heterologous expression of an aspartic protease gene from biocontrol fungus Trichoderma asperellum in Pichia pastoris (2013), World J. Microbiol. Biotechnol., 29, 2087-2094.
[Grbavac 2017] Grbavac, A.; Canak, I.; Stuparevic, I.; Teparic, R.; Mrsa, V. Proteolytic processing of the Saccharomyces cerevisiae cell wall protein Scw4 regulates its activity and influences its covalent binding to glucan (2017), Biochim. Biophys. Acta Mol. Cell Res., 1864, 507-515 .
[Cortes-Acosta 2017] Cortes-Acosta, E.; Ibarra, J.; Ramiírez-Saad, H.; Vargas-Mendoza, C.; Villa-Tanaca, L.; Hernandez-Rodriguez, C. Polymorphism in the regulatory regions of genes CgYPS1 and CgYPS7 encoding yapsins in Candida glabrata is associated with changes in expression levels (2017), FEMS Yeast Res., 17, fox077.
[Rapala-Kozik 2018] Rapala-Kozik, M.; Bochenska, O.; Zajac, D.; Karkowska-Kuleta, J.; Gogol, M.; Zawrotniak, M.; Kozik, A. Extracellular proteinases of Candida species pathogenic yeasts (2018), Mol. Oral Microbiol., 33, 113-124 .